Pathway figure: Integration of liquid biopsy and pharmacogenomics for precision therapy of EGFR mutant and resistant lung cancers
Paper: Integration of liquid biopsy and pharmacogenomics for precision therapy of EGFR mutant and resistant lung cancers. Jill Kolesar, et al. Mol Cancer. 2022;21:61. PMC8867675, F2
Automatic matches of the figure's words to Homo sapiens gene names (unchecked): EGFR, MTOR, STAT3, HGF

Caption: Schematic diagram explaining mechanisms of acquired resistance to EGFR TKIs. A. Mutant EGFR confers resistance to binding of TKIs to the tyrosine kinase domain of EGFR. This activates downstream signaling pathways such as the PI3K-AKT pathway, JAK-STAT pathway, RAS pathway and ERK-MAPK pathway. B. Overexpression of HGF causes TKI-resistance that activates downstream signaling of the PI3K-AKT pathway, JAK-STAT pathway, RAS pathway and ERK-MAPK pathway. The above pathways result in cell proliferation, cell migration, invasion, and metastasis, that in turn cause the release of CTCs, ctDNA, miRNA, lncRNA, exosomes and TEPs into the bloodstream. Liquid biopsy helps examine these biomarkers and assess the type of mutation. Created with BioRender.com (Agreement number: XF237SHT72). Abbreviations: EGFR: Epidermal growth factor receptor; TK: Tyrosine kinase; CTCs: Circulating tumor cells; ctDNA: Circulating tumor DNA; miRNA: Micro RNA; lncRNA: Long non-coding RNA; TEPs: Tumor educated platelets; mTOR: Mammalian target of rapamycin; AKT: V-akt murine thymoma viral oncogene homolog; PI3K: Phosphoinositide 3-kinase; STAT3: Signal transducer and activator of transcription 3; JAK: Janus Activated Kinase; ERK: Extracellular-signal-regulated kinase; MAPK: Mitogen-activated protein kinase; MEK: Mitogen-activated protein kinase kinase; RAF: Rapidly Accelerated Fibrosarcoma; RAS: Rat sarcoma virus; HGF: Hepatocyte growth factor; TKIs: Tyrosine kinase inhibitors; MET: Mesenchymal epithelial transition factor
